Automatic matches of the figure's words to Homo sapiens gene names (unchecked): TRADD, TRAF2, FADD, BID, XIAP, BAX

Caption: Apoptosis pathways. Apoptosis has two primary routes known as the i) extrinsic and ii) intrinsic pathway. First, external stimuli or ligand molecules activate the transduction, including death receptors (SDRs), leading to caspase 3/7 activation via/or activated caspase 8. Intrinsic pathway; via insertion of proapoptotic molecules BAX (protein) into the mitochondrial membrane results in the generation of cytochrome c, forming an apoptosome, which further triggers the apoptotic cascades beginning with proapoptotic activation caspase 9 and or then caspase 3. Created with BioRender.com.
Paper: Cancer and apoptosis: The apoptotic activity of plant and marine natural products and their potential as targeted cancer therapeutics. Gul-e-Saba Chaudhry, et al. Front Pharmacol. 2022;13:842376. PMC9399632, F3
Pathway figure: Cancer and apoptosis: The apoptotic activity of plant and marine natural products and their potential as targeted cancer therapeutics
